(R)-pantothenate biosynthesis in Baumannia cicadellinicola subsp. Homalodisca coagulata

Class: Cofactor biosynthesis

Sub-pathway: (R)-pantoate from 3-methyl-2-oxobutanoate
Step 1 of 2: 3-methyl-2-oxobutanoate hydroxymethyltransferase, gene panB (BCI_0230), UniProt Q1LTN1, EC 2.1.2.11
  (6R)-5,10-methylene-5,6,7,8-tetrahydrofolate + 3-methyl-2-oxobutanoate + H2O = 2-dehydropantoate + (6S)-5,6,7,8-tetrahydrofolate [RHEA:11824]
  Cofactors: Mg(2+)
  Location: Cytoplasm
  Evidence for the pathway: by sequence model

Sub-pathway: (R)-pantothenate from (R)-pantoate and beta-alanine
Step 1 of 1: Pantothenate synthetase, gene panC (BCI_0231), UniProt Q1LTN0, EC 6.3.2.1
  (R)-pantoate + beta-alanine + ATP = (R)-pantothenate + AMP + diphosphate + H(+) [RHEA:10912]
  Location: Cytoplasm
  Evidence for the pathway: by sequence model
